OptFlux repository model iLB1027: Reactions with no subsystem (part 1 of 2)
Organism: an organism that the file does not name
403 reactions and 300 genes.

1. enoyl-[acyl-carrier-protein] reductase (NADH) (n-C16:0)
   H+ + (2E)-hexadecenoyl-[acyl-carrier protein] + NADH -> Palmitoy-[acyl-carrier protein] (C16:0) + NAD+  (chloroplast)
   Genes: G_301328

2. 1-Hexadecanoyl-sn-glycerol-3-phosphate O-acyltransferase (16:0) (ACP Substrate)
   Palmitoy-[acyl-carrier protein] (C16:0) + 1-Hexadecanoyl-sn-glycerol-3-phosphate -> 1-hexadecanoyl-2-hexadecanoyl-sn-glycerol-3-phosphate + Acyl-carrier protein  (chloroplast)
   Genes: G_310014

3. Phosphatidate phosphatase (16:0/16:0)
   1-hexadecanoyl-2-hexadecanoyl-sn-glycerol-3-phosphate + H2O -> 1,2-Diacyl-sn-glycerol(16:0/16:0) + Phosphate  (chloroplast)
   Genes: G_304892

4. Biomass component: Membrane lipids
   0.0747047 Phosphatidylglycerol(20:5(5Z,8Z,11Z,14Z,17Z)/16:1(3E)) [chloroplast] + 0.0151379 1,2-Diacyl-sn-glycerol(16:0/16:0) [chloroplast] + 0.094625 1,2-Diacyl-3-O-galactosyl-sn-glycerol(20:5(5Z,8Z,11Z,14Z,17Z)/16:4(6Z,9Z,12Z,15Z)) [chloroplast] + 0.208732 1,2-Diacyl-3-O-galactosyl-sn-glycerol(16:1(9Z)/16:3(6Z,9Z,12Z)) [chloroplast] + 0.0299905 Sulfoquinovosyl diacylglycerol(16:0/16:0) [chloroplast] + 0.169768 Sulfoquinovosyl diacylglycerol(14:0/16:0) [chloroplast] + 0.0624803 Diacylglyceryl-N,N,N-trimethyl-beta-alanine (20:5(5Z,8Z,11Z,14Z,17Z)/20:5(5Z,8Z,11Z,14Z,17Z)) [cytoplasm] + 0.10854 1,2-Diacyl-3-O-galactosyl-sn-glycerol(16:1(9Z)/16:2(9Z,12Z)) [chloroplast] + 0.00429009 Phosphatidylcholine(18:2(9Z,12Z)/18:2(9Z,12Z)) [cytoplasm] + 0.0298819 Phosphatidylethanolamine(20:5(5Z,8Z,11Z,14Z,17Z)/20:5(5Z,8Z,11Z,14Z,17Z)) [cytoplasm] + 0.0122244 2-O-acyl-sulfoquinovosyl diacylglycerol(20:5(5Z,8Z,11Z,14Z,17Z)/16:0/2-O-20:5(5Z,8Z,11Z,14Z,17Z)) [chloroplast] + 0.0528787 Sulfoquinovosyl diacylglycerol(16:1(9Z)/24:0) [cytoplasm] + 0.0809344 1,2-Diacyl-3-O-galactosyl-sn-glycerol(16:1(9Z)/16:1(9Z)) [chloroplast] + 0.0803877 Phosphatidylcholine(20:5(5Z,8Z,11Z,14Z,17Z)/20:5(5Z,8Z,11Z,14Z,17Z)) [cytoplasm] + 0.0747047 Digalactosyl-diacylglycerol(20:5(5Z,8Z,11Z,14Z,17Z)/16:1(9Z)) [chloroplast] + 0.0117436 1,2-Diacyl-sn-glycerol(22:6(4Z,7Z,10Z,13Z,16Z,19Z)/22:6(4Z,7Z,10Z,13Z,16Z,19Z)) [cytoplasm] + 0.0165831 1,2-Diacyl-sn-glycerol(18:2(9Z,12Z)/18:2(9Z,12Z)) [cytoplasm] + 0.131287 Phosphatidylcholine(16:1(9Z)/16:1(9Z)) [cytoplasm] + 0.0366732 phosphatidylinositol(16:1(9Z)/16:0) [cytoplasm] -> Biomass: membrane lipids [cytoplasm]

5. Glycolate oxidase
   Oxygen + Glycolate -> Glyoxylate + Hydrogen peroxide  (peroxisome)
   Genes: G_308830

6. Sphinganine-1-phosphate palmitaldehyde-lyase
   Sphinganine 1-phosphate -> Ethanolamine phosphate + Hexadecanal  (cytoplasm)
   Genes: G_305090

7. Aldehyde dehydrogenase (hexadecanal)
   NAD+ + H2O + Hexadecanal -> Hexadecanoate (C16:0) + 2 H+ + NADH  (cytoplasm)
   Genes: G_301160

8. long-chain acyl-CoA synthetase (16:0)
   Hexadecanoate (C16:0) + ATP + CoA -> AMP + Diphosphate + Palmitoyl-CoA (C16:0)  (cytoplasm)
   Genes: G_310127 or G_301842

9. 1-9-Octadecenoyl-sn-glycerol-3-phosphate O-acyltransferase (C16:0) (CoA Substrate)
   Palmitoyl-CoA (C16:0) + 1-9-Octadecenoyl-sn-glycerol-3-phosphate -> 1-9-octadecenoyl-2-hexadecanoyl-sn-glycerol-3-phosphate + CoA  (cytoplasm)
   Genes: G_302778 or G_302917

10. Carnitine acyltransferase (C16:0)
   Palmitoyl-CoA (C16:0) + L-Carnitine <-> L-palmitoylcarnitine + CoA  (cytoplasm)
   Genes: G_310576

11. cycloeucalenol cycloisomerase
   Cycloeucalenol <-> Obtusifoliol  (cytoplasm)
   Genes: G_301025

12. obtusifoliol,NADPH:oxygen oxidoreductase (14-methyl cleaving)
   Obtusifoliol + 2 H+ + 3 Oxygen + 3 NADPH -> 3 NADP+ + 4alpha-Methyl-5alpha-ergosta-8,14,24(28)-trien-3beta-ol + Formate + 4 H2O  (cytoplasm)
   Genes: G_311493

13. 4alpha-methyl-5alpha-ergosta-8,14,24(28)-trien-3beta-ol reductase
   H+ + 4alpha-Methyl-5alpha-ergosta-8,14,24(28)-trien-3beta-ol + NADPH <-> NADP+ + 4alpha-Methylfecosterol  (cytoplasm)
   Genes: G_306669

14. 2-methyl-6-phytyl-1,4-benzoquinol C3-methyltransferase
   S-Adenosyl-L-methionine + 2-Methyl-6-phytylquinol -> H+ + S-Adenosyl-L-homocysteine + 2,3-Dimethyl-5-phytylquinol  (chloroplast)
   Genes: G_307665

15. Gamma-tocopherol cyclase
   2,3-Dimethyl-5-phytylquinol -> gamma-Tocopherol  (chloroplast)
   Genes: G_306194

16. enoyl-[acyl-carrier-protein] reductase (NADH) (n-C12:0)
   (2E)-dodecenoyl-[acyl-carrier protein] + H+ + NADH -> NAD+ + Dodecanoyl-[acyl-carrier protein]  (chloroplast)
   Genes: G_301328

17. long-chain acyl-CoA synthetase (18:3(6Z)(9Z)(12Z))
   ATP + CoA + (6Z,9Z,12Z)-octadecatrienoic acid -> AMP + Diphosphate + (6Z,9Z,12Z)-octadecatrienoyl-CoA  (cytoplasm)
   Genes: G_310127 or G_301842

18. Carnitine acyltransferase (C18:3(6Z,9Z,12Z))
   (6Z,9Z,12Z)-octadecatrienoyl-CoA + L-Carnitine <-> (6Z,9Z,12Z)-octadecatrienoyl-l-carnitine + CoA  (cytoplasm)
   Genes: G_310576

19. Delta 6 elongase (di-homo-gamma-linolenic acid forming)
   3 H+ + (6Z,9Z,12Z)-octadecatrienoyl-CoA + 2 NADPH + Malonyl-CoA -> 2 NADP+ + (8Z,11Z,14Z)-eicosatrienoyl-CoA + CO2 + H2O + CoA  (cytoplasm)
   Genes: G_306647 or G_304051

20. Beta-tocopherol methyltransferase
   beta_tocopherol + S-Adenosyl-L-methionine -> H+ + S-Adenosyl-L-homocysteine + alpha-Tocopherol  (chloroplast)

21. long-chain acyl-CoA synthetase (18:0)
   ATP + Octadecanoate (C18:0) + CoA -> Octadecanoyl-CoA + AMP + Diphosphate  (cytoplasm)
   Genes: G_310127 or G_301842

22. 3-dehydroquinate dehydratase
   3-Dehydroquinate -> 3-Dehydroshikimate + H2O  (chloroplast)
   Genes: G_310050

23. 5-dehydroshikimate reductase
   3-Dehydroshikimate + H+ + NADPH <-> Shikimate + NADP+  (chloroplast)
   Genes: G_310050

24. shikimate kinase
   Shikimate + ATP -> Shikimate 5-phosphate + H+ + ADP  (chloroplast)
   Genes: G_301011

25. enolpyruvylshikimate phosphate synthase
   Phosphate + 5-O-(1-Carboxyvinyl)-3-phosphoshikimate <-> Shikimate 5-phosphate + Phosphoenolpyruvate  (chloroplast)
   Genes: G_305373

26. 3-deoxy-7-phosphoheptulonate synthase
   H2O + Phosphoenolpyruvate + D-Erythrose 4-phosphate -> Phosphate + 2-Dehydro-3-deoxy-D-arabino-heptonate 7-phosphate  (chloroplast)
   Genes: G_307009

27. ATP:dUDP phosphotransferase
   ATP + dUDP -> ADP + dUTP  (cytoplasm)
   Genes: G_306883 or G_310484

28. dUTP pyrophosphohydrolase
   dUTP + H2O -> H+ + Diphosphate + dUMP  (cytoplasm)
   Genes: G_309324

29. 5,10-Methylenetetrahydrofolate:dUMP C-methyltransferase
   dUMP + 5,10-Methylenetetrahydrofolate <-> 7,8-Dihydrofolate + dTMP  (cytoplasm)
   Genes: G_310971 or G_300412

30. Dihydrofolate reductase (NAD+)
   H+ + NADH + 7,8-Dihydrofolate -> NAD+ + 5,6,7,8-Tetrahydrofolate  (cytoplasm)
   Genes: G_310971 or G_300412

31. glycine hydroxymethyltransferase
   Glycine + 5,10-Methylenetetrahydrofolate + H2O <-> L-Serine + 5,6,7,8-Tetrahydrofolate  (cytoplasm)
   Genes: G_309014 or G_309620

32. cystathionine beta-synthase
   L-Homocysteine + L-Serine -> L-Cystathionine + H2O  (cytoplasm)
   Genes: G_301968

33. Cystathionine gamma-lyase
   L-Cystathionine + H2O -> NH4+ + L-Cysteine + 2-Oxobutanoate  (cytoplasm)
   Genes: G_301007

34. Cysteine-tRNA ligase
   ATP + tRNA(Cys) + L-Cysteine -> AMP + Diphosphate + L-Cysteinyl-tRNA(Cys)  (cytoplasm)
   Genes: G_300302 or G_311681

35. Biomass component: Proteins and Amino acids
   0.2608 L-Tyrosyl-tRNA(Tyr) + 0.3892 L-Aspartyl-tRNA(Asp) + 0.5817 L-Valyl-tRNA(Val) + 0.6677 L-Prolyl-tRNA(Pro) + 1.0317 Glycyl-tRNA(Gly) + 0.4521 L-Glutaminyl-tRNA(Gln) + 0.6958 L-Seryl-tRNA(Ser) + 18.8033 GTP + 28.205 H2O + 0.1499 L-Methionyl-tRNA + 0.4648 L-Phenylalanyl-tRNA(Phe) + 1.035 L-Alanyl-tRNA(Ala) + 0.4356 L-Arginyl-tRNA(Arg) + 9.4017 ATP + 0.7024 L-Leucyl-tRNA + 0.4522 L-Glutamyl-tRNA(Glu) + 0.038 L-Cysteinyl-tRNA(Cys) + 0.4485 L-Lysyl-tRNA + 0.0893 L-Tryptophanyl-tRNA(Trp) + 0.5502 L-Threonyl-tRNA(Thr) + 0.1208 L-Histidyl-tRNA(His) + 0.3891 L-Asparaginyl-tRNA(Asn) + 0.447 L-Isoleucyl-tRNA(Ile) -> 0.3892 tRNA(Asp) + 0.5817 tRNA(Val) + 0.0893 tRNA(Trp) + 0.1208 tRNA(His) + 0.4521 tRNA(Gln) + 0.4485 tRNA(Lys) + 0.5502 tRNA(Thr) + 28.205 Phosphate + 0.4648 tRNA(Phe) + 1.0317 tRNA(Gly) + 0.6677 tRNA(Pro) + 0.3891 tRNA(Asn) + 0.447 tRNA(Ile) + 1.035 tRNA(Ala) + 9.4017 ADP + 0.7024 tRNA(Leu) + 0.1499 tRNA(Met) + 0.038 tRNA(Cys) + 0.6958 tRNA(Ser) + 18.8033 GDP + 0.4522 tRNA(Glu) + 37.6066 H+ + biomass: proteins and amino acids + 0.4356 tRNA(Arg) + 0.2608 tRNA(Tyr)  (cytoplasm)

36. Arginine-tRNA ligase
   ATP + L-Arginine + tRNA(Arg) -> L-Arginyl-tRNA(Arg) + AMP + Diphosphate  (cytoplasm)
   Genes: G_310182 or G_306183

37. Asparagine-tRNA ligase
   ATP + L-Asparagine + tRNA(Asn) -> AMP + Diphosphate + L-Asparaginyl-tRNA(Asn)  (cytoplasm)
   Genes: G_302774

38. Aspartate-tRNA ligase
   tRNA(Asp) + ATP + L-Aspartate -> L-Aspartyl-tRNA(Asp) + AMP + Diphosphate  (cytoplasm)
   Genes: G_303208 or G_304270

39. Glutamine-tRNA ligase
   ATP + L-Glutamine + tRNA(Gln) -> AMP + Diphosphate + L-Glutaminyl-tRNA(Gln)  (cytoplasm)
   Genes: G_310075

40. Glutamate-tRNA ligase
   tRNA(Glu) + ATP + L-Glutamate -> AMP + Diphosphate + L-Glutamyl-tRNA(Glu)  (cytoplasm)
   Genes: G_309039 or G_307331

41. Glycine-tRNA ligase
   Glycine + ATP + tRNA(Gly) -> AMP + Diphosphate + Glycyl-tRNA(Gly)  (cytoplasm)
   Genes: G_311900

42. Histidine-tRNA ligase
   ATP + tRNA(His) + L-Histidine -> AMP + Diphosphate + L-Histidyl-tRNA(His)  (cytoplasm)
   Genes: G_303431

43. Isoleucine-tRNA ligase
   ATP + tRNA(Ile) + L-Isoleucine -> AMP + Diphosphate + L-Isoleucyl-tRNA(Ile)  (cytoplasm)
   Genes: G_300832 or G_300682

44. Leucine-tRNA ligase
   tRNA(Leu) + ATP + L-Leucine -> AMP + Diphosphate + L-Leucyl-tRNA  (cytoplasm)
   Genes: G_303608

45. Lysine-tRNA ligase
   ATP + tRNA(Lys) + L-Lysine -> AMP + Diphosphate + L-Lysyl-tRNA  (cytoplasm)
   Genes: G_309225

46. Methionine-tRNA ligase
   L-Methionine + ATP + tRNA(Met) -> AMP + Diphosphate + L-Methionyl-tRNA  (cytoplasm)
   Genes: G_309961 or G_304265

47. Methionyl-tRNA formyltransferase
   10-Formyltetrahydrofolate + L-Methionyl-tRNA -> H+ + 5,6,7,8-Tetrahydrofolate + N-Formylmethionyl-tRNA  (cytoplasm)
   Genes: G_300572

48. Phosphoribosylaminoimidazolecarboxamide formyltransferase
   1-(5'-Phosphoribosyl)-5-amino-4-imidazolecarboxamide + 10-Formyltetrahydrofolate <-> 1-(5'-Phosphoribosyl)-5-formamido-4-imidazolecarboxamide + 5,6,7,8-Tetrahydrofolate  (cytoplasm)
   Genes: G_307247

49. IMP cyclohydrolase
   1-(5'-Phosphoribosyl)-5-formamido-4-imidazolecarboxamide <-> IMP + H2O  (cytoplasm)
   Genes: G_307247

50. Hypoxanthine phosphoribosyltransferase
   Hypoxanthine + 5-Phospho-alpha-D-ribose 1-diphosphate <-> Diphosphate + IMP  (cytoplasm)
   Genes: G_306005

51. IMP-5"-nucleotidase
   IMP + H2O -> Phosphate + Inosine  (cytoplasm)
   Genes: G_305003 or G_304984

52. Phosphoribosylglycinamide formyltransferase
   10-Formyltetrahydrofolate + N1-(5-Phospho-D-ribosyl)glycinamide <-> H+ + 5'-Phosphoribosyl-N-formylglycinamide + 5,6,7,8-Tetrahydrofolate  (cytoplasm)
   Genes: G_302333

53. Phenylalanine-tRNA ligase
   ATP + tRNA(Phe) + L-Phenylalanine -> AMP + Diphosphate + L-Phenylalanyl-tRNA(Phe)  (cytoplasm)
   Genes: G_305444 or G_302000

54. Proline-tRNA ligase
   ATP + L-Proline + tRNA(Pro) -> AMP + Diphosphate + L-Prolyl-tRNA(Pro)  (cytoplasm)
   Genes: G_303149

55. Serine-tRNA ligase
   ATP + L-Serine + tRNA(Ser) -> AMP + Diphosphate + L-Seryl-tRNA(Ser)  (cytoplasm)
   Genes: G_301115

56. Threonine-tRNA ligase
   ATP + tRNA(Thr) + L-Threonine -> AMP + Diphosphate + L-Threonyl-tRNA(Thr)  (cytoplasm)
   Genes: G_309685

57. Tryptophane-tRNA ligase
   ATP + tRNA(Trp) + L-Tryptophan -> AMP + Diphosphate + L-Tryptophanyl-tRNA(Trp)  (cytoplasm)
   Genes: G_305246

58. Tyrosine-tRNA ligase
   ATP + L-Tyrosine + tRNA(Tyr) -> L-Tyrosyl-tRNA(Tyr) + AMP + Diphosphate  (cytoplasm)
   Genes: G_305901

59. Valine-tRNA ligase
   tRNA(Val) + ATP + L-Valine -> AMP + Diphosphate + L-Valyl-tRNA(Val)  (cytoplasm)
   Genes: G_300906

60. L-serine deaminase
   L-Serine -> NH4+ + Pyruvate  (cytoplasm)
   Genes: G_302073 or G_302419

61. Dihydrofolate reductase (NADP+)
   H+ + 7,8-Dihydrofolate + NADPH -> NADP+ + 5,6,7,8-Tetrahydrofolate  (cytoplasm)
   Genes: (G_311925 or G_310971) or G_300412

62. ATP:dTMP phosphotransferase
   ATP + dTMP -> ADP + dTDP  (cytoplasm)
   Genes: G_310368

63. dTDP phosphohydrolase
   dTDP + H2O -> H+ + Phosphate + dTMP  (cytoplasm)
   Genes: G_311712 or G_311791

64. Thymidylate 5"-phosphohydrolase
   dTMP + H2O -> Phosphate + Thymidine  (cytoplasm)
   Genes: G_305003

65. ATP:dTDP phosphotransferase
   ATP + dTDP -> ADP + dTTP  (cytoplasm)
   Genes: G_306883 or G_310484

66. Biomass component: DNA
   0.7919 dGTP + 0.8319 dTTP + 0.7919 dCTP + 0.8319 dATP -> 3.2475 Diphosphate + Biomass: DNA  (cytoplasm)

67. dTTP phosphohydrolase
   dTTP + H2O -> H+ + Phosphate + dTDP  (cytoplasm)
   Genes: G_311712 or G_311791

68. Glucokinase
   ATP + D-Glucose -> ADP + H+ + D-Glucose 6-phosphate  (cytoplasm)
   Genes: G_304809

69. Phosphoglucomutase
   D-Glucose 1-phosphate <-> D-Glucose 6-phosphate  (cytoplasm)
   Genes: G_305281

70. Glucose 6-phosphate dehydrogenase
   NADP+ + D-Glucose 6-phosphate -> H+ + NADPH + D-Glucono-1,5-lactone 6-phosphate  (cytoplasm)
   Genes: G_309114

71. 2-oxoadipate dehydrogenase
   CoA + NAD+ + 2-Oxoadipate -> Glutaryl-CoA + NADH + CO2  (mitochondrion)
   Genes: G_300421 and G_305180

72. Carnitine acyltransferase II ((9Z)-octadecenoyl-CoA forming)
   CoA + (9Z)-octadecenoyl-l-carnitine <-> L-Carnitine + (9Z)-octadecenoyl-CoA  (mitochondrion)
   Genes: G_304630

73. Carnitine acyltransferase II (hexadecanoyl-CoA forming)
   CoA + L-palmitoylcarnitine <-> L-Carnitine + Palmitoyl-CoA (C16:0)  (mitochondrion)
   Genes: G_304630

74. Carnitine acyltransferase II ((9Z)-hexadecenoyl-CoA forming)
   (9Z)-hexadecenoyl-l-carnitine + CoA <-> L-Carnitine + (9Z)-hexadecenoyl-CoA  (mitochondrion)
   Genes: G_304630

75. Carnitine acyltransferase II ((9Z,12Z,15Z)-octadecatrienoyl-CoA forming)
   (9Z,12Z,15Z)-octadecatrienoyl-l-carnitine + CoA <-> L-Carnitine + (9Z,12Z,15Z)-octadecatrienoyl-CoA  (mitochondrion)
   Genes: G_304630

76. Carnitine acyltransferase II ((6Z,9Z,12Z)-octadecatrienoyl-CoA forming)
   (6Z,9Z,12Z)-octadecatrienoyl-l-carnitine + CoA <-> L-Carnitine + (6Z,9Z,12Z)-octadecatrienoyl-CoA  (mitochondrion)
   Genes: G_304630

77. Carnitine acyltransferase II ((9Z,12Z)-octadecadienoyl-CoA forming)
   CoA + (9Z,12Z)-octadecadienoyl-l-carnitine <-> L-Carnitine + (9Z,12Z)-octadecadienoyl-CoA  (mitochondrion)
   Genes: G_304630

78. Carnitine acyltransferase II (tetradecanoyl-CoA forming)
   Tetradecanoyl-L-carnitine + CoA <-> L-Carnitine + Tetradecanoyl-CoA (C14:0)  (mitochondrion)
   Genes: G_304630

79. Carnitine acyltransferase II (Acetyl-CoA forming)
   Acetyl-l-carnitine + CoA <-> L-Carnitine + Acetyl-CoA  (mitochondrion)
   Genes: G_304630

80. acetylglutamic synthetase
   L-Glutamate + Acetyl-CoA -> CoA + N-Acetyl-L-glutamate + H+  (mitochondrion)
   Genes: G_301603

81. Pyruvate dehydrogenase E2 reaction
   Dihydrolipoamide + Acetyl-CoA <-> S-Acetyldihydrolipoamide + CoA  (mitochondrion)
   Genes: (G_305705 or G_304461) or G_308964

82. citrate synthase, mitochondrial
   Oxaloacetate + H2O + Acetyl-CoA -> Citrate + CoA + H+  (mitochondrion)
   Genes: G_303013

83. Acetyl-CoA C-acetyltransferase
   Acetoacetyl-CoA + CoA <-> 2 Acetyl-CoA  (mitochondrion)
   Genes: G_311323

84. Phosphatidate phosphatase (18:1(9Z)/18:1(9Z))
   1-9-octadecenoyl-2-9-octadecenoyl-sn-glycerol-3-phosphate + H2O -> 1,2-Diacyl-sn-glycerol(18:1(9Z)/18:1(9Z)) + Phosphate  (cytoplasm)
   Genes: (G_309510 or G_302974) or G_311170

85. Sphingposine-1-phosphate palmitaldehyde-lyase
   Sphingosine 1-phosphate -> Hexadecenal + Ethanolamine phosphate  (cytoplasm)
   Genes: G_305090

86. Branched chain keto acid dehydrogenase; 2-methyl butanoyl-CoA forming
   (S)-3-Methyl-2-oxopentanoic acid + CoA + NAD+ -> (S)-2-Methylbutanoyl-CoA + NADH + CO2  (mitochondrion)
   Genes: ((G_309753 and G_310882) and G_305705) and G_305791

87. 2-methylbutyryl-CoA dehydrogenase
   (S)-2-Methylbutanoyl-CoA + FAD, oxidized -> 2-Methylbut-2-enoyl-CoA + FADH2, reduced  (mitochondrion)
   Genes: G_311943

88. 2-Methylbut-2-enoyl-CoA hydratase
   2-Methylbut-2-enoyl-CoA + H2O <-> (2S,3S)-3-Hydroxy-2-methylbutanoyl-CoA  (mitochondrion)
   Genes: G_309435

89. 3-hydroxy-2-methylbutanoyl-CoA:NAD+ oxidoreductase
   (2S,3S)-3-Hydroxy-2-methylbutanoyl-CoA + NAD+ <-> NADH + 2-Methyl-3-acetoacetyl-CoA + H+  (mitochondrion)
   Genes: G_307814 or G_300949

90. Acetyl-CoA C-acyltransferase
   2-Methyl-3-acetoacetyl-CoA + CoA -> Propanoyl-CoA + Acetyl-CoA  (mitochondrion)
   Genes: G_306012

91. glycerol-3-phosphate dehydrogenase (NAD)
   H+ + NADH + Dihydroxyacetone phosphate <-> Glycerol 3-phosphate + NAD+  (chloroplast)
   Genes: G_306169 or G_302818

92. Glycero-3-phosphoethanolamine glycerophosphohydrolase
   sn-Glycero-3-phosphoethanolamine + H2O -> H+ + Glycerol 3-phosphate + Ethanolamine  (cytoplasm)
   Genes: G_309250 or G_309050

93. glycerol-3-phosphate dehydrogenase (NAD)
   H+ + NADH + Dihydroxyacetone phosphate <-> NAD+ + Glycerol 3-phosphate  (cytoplasm)
   Genes: G_310418

94. long-chain acyl-CoA synthetase (18:1(9Z))
   ATP + (9Z)-octadecenoic acid (C18:1) + CoA -> AMP + Diphosphate + (9Z)-octadecenoyl-CoA  (cytoplasm)
   Genes: G_310127 or G_301842

95. Carnitine acyltransferase (C18:1(9Z))
   (9Z)-octadecenoyl-CoA + L-Carnitine <-> (9Z)-octadecenoyl-l-carnitine + CoA  (cytoplasm)
   Genes: G_310576

96. Prephenate:NAD+ oxidoreductase(decarboxylating)
   NAD+ + Prephenate -> CO2 + NADH + 3-(4-Hydroxyphenyl)pyruvate  (cytoplasm)

97. Fecosterol isomerase
   Fecosterol -> Episterol  (cytoplasm)
   Genes: G_304302

98. Agmatine deiminase
   Agmatine + H2O -> N-Carbamoylputrescine + NH4+  (cytoplasm)
   Genes: G_300111

99. L-aminoadipate-semialdehyde dehydrogenase (NADH)
   NAD+ + L-2-Aminoadipate 6-semialdehyde + H2O -> 2 H+ + NADH + L-2-Aminoadipate  (cytoplasm)
   Genes: G_301989

100. Glycero-3-phosphocholine glycerophosphohydrolase
   sn-Glycero-3-phosphocholine + H2O -> H+ + Glycerol 3-phosphate + Choline  (cytoplasm)
   Genes: G_309250 or G_309050

101. Inorganic pyrophosphatase, mitochondria
   H2O + Diphosphate -> 2 Phosphate + H+  (mitochondrion)
   Genes: G_307498

102. Uroporphyrinogen decarboxylase (uroporphyrinogen III)
   4 H+ + Uroporphyrinogen III -> Coproporphyrinogen III + 4 CO2  (cytoplasm)
   Genes: G_311193

103. phosphoglycerate mutase, mitochondria
   3-Phospho-D-glycerate <-> 2-Phospho-D-glycerate  (mitochondrion)
   Genes: G_303596 or G_309379

104. phosphoglycerate mutase, cytoplasm
   3-Phospho-D-glycerate <-> 2-Phospho-D-glycerate  (cytoplasm)
   Genes: G_307024

105. Tyrosine-tRNA ligase, mitochondria
   L-Tyrosine + ATP + tRNA(Tyr) -> AMP + L-Tyrosyl-tRNA(Tyr) + Diphosphate  (mitochondrion)
   Genes: G_Phatr_27323

106. enoyl-[acyl-carrier-protein] reductase (NADH) (n-C8:0)
   H+ + NADH + (2E)-octenoyl-[acyl-carrier protein] -> NAD+ + Octanoyl-[acyl-carrier protein] (C8:0)  (chloroplast)
   Genes: G_301328

107. ATP:dCMP phosphotransferase
   ATP + dCMP <-> ADP + dCDP  (cytoplasm)
   Genes: G_306186

108. ATP:dCDP phosphotransferase
   ATP + dCDP -> ADP + dCTP  (cytoplasm)
   Genes: G_306883 or G_310484

109. glyceraldehyde 3-phosphate dehydrogenase (NAD)
   H+ + NADH + 3-Phospho-D-glyceroyl phosphate <-> NAD+ + D-Glyceraldehyde 3-phosphate + Phosphate  (cytoplasm)
   Genes: (G_306654 or G_308724) or G_303125

110. transketolase 2
   D-Glyceraldehyde 3-phosphate + D-Fructose 6-phosphate <-> D-Erythrose 4-phosphate + D-Xylulose 5-phosphate  (cytoplasm)
   Genes: G_306581

111. D-xylulose-5-phosphate D-glyceraldehyde-3-phosphate-lyase
   Phosphate + D-Xylulose 5-phosphate -> D-Glyceraldehyde 3-phosphate + Acetyl phosphate + H2O  (cytoplasm)
   Genes: G_308127

112. Acetate kinase
   ADP + Acetyl phosphate -> ATP + Acetate  (cytoplasm)
   Genes: G_306116

113. transketolase
   alpha-D-Ribose 5-phosphate + D-Xylulose 5-phosphate <-> D-Glyceraldehyde 3-phosphate + Sedoheptulose 7-phosphate  (cytoplasm)
   Genes: G_306581

114. Glyceraldehyde-3-phosphate dehydrogenase (NAD)
   3-Phospho-D-glyceroyl phosphate + H+ + NADPH <-> Phosphate + D-Glyceraldehyde 3-phosphate + NADP+  (chloroplast)
   Genes: G_308678

115. Transketolase
   D-Xylulose 5-phosphate + alpha-D-Ribose 5-phosphate <-> Sedoheptulose 7-phosphate + D-Glyceraldehyde 3-phosphate  (chloroplast)
   Genes: G_303642

116. glyceraldehyde 3-phosphate dehydrogenase (NAD)
   3-Phospho-D-glyceroyl phosphate + NADH + H+ <-> Phosphate + D-Glyceraldehyde 3-phosphate + NAD+  (mitochondrion)
   Genes: G_307486 or G_301292

117. Orotate phosphoribosyltransferase
   Diphosphate + Orotidine 5'-phosphate <-> Orotate + 5-Phospho-alpha-D-ribose 1-diphosphate  (cytoplasm)
   Genes: G_311838

118. Dihydroorotate dehydrogenase (Fumarate)
   Fumarate + (S)-Dihydroorotate <-> Orotate + Succinate  (cytoplasm)
   Genes: G_310706

119. proline 4 hydroxylase
   L-Proline + Oxygen + 2-Oxoglutarate <-> CO2 + trans-4-Hydroxy-L-proline + Succinate  (cytoplasm)
   Genes: (G_309651 or G_308726) or G_306409

120. AMP:diphosphate phospho-D-ribosyltransferase
   5-Phospho-alpha-D-ribose 1-diphosphate + Adenine <-> AMP + Diphosphate  (cytoplasm)
   Genes: G_310804

121. XMP:pyrophosphate phosphoribosyltransferase
   Xanthine + 5-Phospho-alpha-D-ribose 1-diphosphate <-> Diphosphate + Xanthosine 5'-phosphate  (cytoplasm)
   Genes: G_306005

122. GMP synthase (glutamine-hydrolysing)
   ATP + Xanthosine 5'-phosphate + L-Glutamine + H2O -> 2 H+ + GMP + AMP + Diphosphate + L-Glutamate  (cytoplasm)
   Genes: G_304055

123. glutamate kinase
   ATP + L-Glutamate -> ADP + L-Glutamyl 5-phosphate  (cytoplasm)
   Genes: G_305382 or G_311195

124. glutamate-5-semialdehyde dehydrogenase
   H+ + L-Glutamyl 5-phosphate + NADPH -> NADP+ + Phosphate + L-Glutamate 5-semialdehyde  (cytoplasm)
   Genes: G_311195

125. glutamate semialdehyde degreadation, spontaneous
   L-Glutamate 5-semialdehyde <-> H+ + (S)-1-Pyrroline-5-carboxylate + H2O  (cytoplasm)

126. aspartate aminotransferase
   L-Aspartate + 2-Oxoglutarate <-> Oxaloacetate + L-Glutamate  (cytoplasm)
   Genes: G_303368 or G_307659

127. L-Valine:2-oxoglutarate aminotransferase
   L-Valine + 2-Oxoglutarate <-> L-Glutamate + 3-Methyl-2-oxobutanoic acid  (cytoplasm)
   Genes: (G_308486 or G_300071) or G_305378

128. L-Isoleucine:2-oxoglutarate aminotransferase
   L-Glutamate + (S)-3-Methyl-2-oxopentanoic acid <-> 2-Oxoglutarate + L-Isoleucine  (cytoplasm)
   Genes: (G_308486 or G_300071) or G_305378

129. Glutamine dehydrogenase (NADP+)
   NADP+ + L-Glutamate + H2O <-> H+ + NH4+ + NADPH + 2-Oxoglutarate  (cytoplasm)
   Genes: G_308496

130. L-Phenylalanine:2-oxoglutarate aminotransferase
   2-Oxoglutarate + L-Phenylalanine <-> L-Glutamate + Phenylpyruvate  (cytoplasm)
   Genes: G_309645

131. 4-Methylthio-2-oxobutanoate transaminase
   4-Methylthio-2-oxobutanoic acid + L-Glutamate <-> L-Methionine + 2-Oxoglutarate  (cytoplasm)
   Genes: G_309645

132. imidazolylacetolphosphate transaminase
   L-Glutamate + 3-(Imidazol-4-yl)-2-oxopropyl phosphate <-> L-Histidinol phosphate + 2-Oxoglutarate  (cytoplasm)
   Genes: G_302629

133. L-Leucine:2-oxoglutarate aminotransferase
   L-Leucine + 2-Oxoglutarate <-> 4-Methyl-2-oxopentanoate + L-Glutamate  (cytoplasm)
   Genes: (G_308486 or G_300071) or G_305378

134. histidinol phosphate phosphatase
   L-Histidinol phosphate + H2O -> Phosphate + L-Histidinol  (cytoplasm)
   Genes: G_308126

135. methionine adenosyltransferase
   L-Methionine + ATP + H2O -> Diphosphate + Phosphate + S-Adenosyl-L-methionine  (cytoplasm)
   Genes: G_304138

136. (Cytosine-5)-methyltransferase
   Cytosine + S-Adenosyl-L-methionine <-> H+ + S-Adenosyl-L-homocysteine + 5-Methylcytosine  (cytoplasm)
   Genes: G_304396

137. 5-Methylcytosine deaminase
   H+ + 5-Methylcytosine + H2O -> Thymine + NH4+  (cytoplasm)
   Genes: G_301530

138. adenosylhomocysteinase
   L-Homocysteine + Adenosine <-> S-Adenosyl-L-homocysteine + H2O  (cytoplasm)
   Genes: G_305385

139. Cycloartenol
   Cycloartenol + S-Adenosyl-L-methionine -> H+ + S-Adenosyl-L-homocysteine + 24-Methylenecycloartanol  (cytoplasm)
   Genes: G_311694

140. Aminocyclopropanecarboxylate synthase
   S-Adenosyl-L-methionine -> 1-Aminocyclopropane-1-carboxylate + H+ + 5'-Methylthioadenosine  (cytoplasm)
   Genes: G_301775

141. ATP:GMP phosphotransferase
   GMP + ATP -> ADP + GDP  (cytoplasm)
   Genes: G_307803 or G_301648

142. XMP-5"-nucleotidase
   Xanthosine 5'-phosphate + H2O -> Xanthosine + Phosphate  (cytoplasm)
   Genes: G_305003 or G_304984

143. 5-Phosphoribosylamine:diphosphate phospho-alpha-D-ribosyltransferase
   L-Glutamine + 5-Phospho-alpha-D-ribose 1-diphosphate + H2O -> Diphosphate + 5-Phosphoribosylamine + L-Glutamate  (cytoplasm)
   Genes: G_303460

144. phosphoribosyl ATP synthetase
   ATP + 5-Phospho-alpha-D-ribose 1-diphosphate -> 1-(5-Phospho-D-ribosyl)-ATP + Diphosphate  (cytoplasm)
   Genes: G_307437

145. phosphoribosyl-ATP diphosphatase
   1-(5-Phospho-D-ribosyl)-ATP + H2O -> 1-(5-Phospho-D-ribosyl)-AMP + H+ + Diphosphate  (cytoplasm)
   Genes: G_309623

146. phosphoribosyl-AMP cyclohydrolase
   1-(5-Phospho-D-ribosyl)-AMP + H2O -> 1-(5-Phosphoribosyl)-5-[(5-phosphoribosylamino)methylideneamino]imidazole-4-carboxamide  (cytoplasm)
   Genes: G_309623

147. 1-(5-phosphoribosyl)-5-[(5-phosphoribosylamino)methylideneamino]imidazole-4-carboxamide isomerase, cytosol
   1-(5-Phosphoribosyl)-5-[(5-phosphoribosylamino)methylideneamino]imidazole-4-carboxamide -> 5-[(5-Phospho-1-deoxy-D-ribulos-1-ylamino)methylideneamino]-1-(5-phospho-beta-D-ribosyl)imidazole-4-carboxamide  (cytoplasm)
   Genes: G_302038

148. imizadole glycerol phosphate synthase, cytosol
   L-Glutamine + 5-[(5-Phospho-1-deoxy-D-ribulos-1-ylamino)methylideneamino]-1-(5-phospho-beta-D-ribosyl)imidazole-4-carboxamide -> H+ + 1-(5'-Phosphoribosyl)-5-amino-4-imidazolecarboxamide + D-erythro-1-(Imidazol-4-yl)glycerol 3-phosphate + L-Glutamate  (cytoplasm)
   Genes: G_307794

149. 1-(5"-Phosphoribosyl)-5-amino-4-(N-succinocarboxamide)-imidazole AMP-lyase
   (S)-2-[5-Amino-1-(5-phospho-D-ribosyl)imidazole-4-carboxamido]succinate <-> 1-(5'-Phosphoribosyl)-5-amino-4-imidazolecarboxamide + Fumarate  (cytoplasm)
   Genes: G_307484

150. Uracil phosphoribosyltransferase
   Diphosphate + UMP <-> Uracil + 5-Phospho-alpha-D-ribose 1-diphosphate  (cytoplasm)
   Genes: G_307761 or G_305906

151. argininosuccinate lyase
   N-(L-Arginino)succinate -> L-Arginine + Fumarate  (cytoplasm)
   Genes: G_301673

152. arginase
   L-Arginine + H2O -> Ornithine + Urea  (cytoplasm)
   Genes: G_302565

153. Ornithine cyclodeaminase
   Ornithine <-> L-Proline + NH4+  (cytoplasm)
   Genes: G_306018

154. Thiamine diphosphate-phosphokinase
   Thiamin diphosphate + ATP -> ADP + Thiamin triphosphate  (cytoplasm)
   Genes: G_312056

155. Enoyl-CoA hydratase (14:1)(2E)
   H2O + (2E)-tetradecenoyl-CoA -> 3-hydroxytetradecanoyl-CoA  (mitochondrion)
   Genes: G_307969 or G_309435

156. 3-hydroxacyl-CoA dehydrogenase (14:0)
   NAD+ + 3-hydroxytetradecanoyl-CoA -> 3-oxo-tetradecanoyl-CoA + NADH + H+  (mitochondrion)
   Genes: (G_307969 or G_300949) or G_307814

157. Beta-ketoacyl CoA thiolase (14:0)
   3-oxo-tetradecanoyl-CoA + CoA -> Dodecanoyl-CoA (C12:0) + Acetyl-CoA  (mitochondrion)
   Genes: G_302239 or G_306012

158. long-chain acyl-CoA synthetase (16:1(9Z))
   (9Z)-hexadecenoate + ATP + CoA -> AMP + Diphosphate + (9Z)-hexadecenoyl-CoA  (cytoplasm)
   Genes: G_310127 or G_301842

159. Carnitine acyltransferase (C16:1(9Z))
   (9Z)-hexadecenoyl-CoA + L-Carnitine <-> (9Z)-hexadecenoyl-l-carnitine + CoA  (cytoplasm)
   Genes: G_310576

160. Enoyl-CoA hydratase (16:1)(2E)
   (2E)-hexadecenoyl-CoA + H2O -> 3-hydroxyhexadecanoyl-CoA  (mitochondrion)
   Genes: G_307969 or G_309435

161. 3-hydroxacyl-CoA dehydrogenase (16:0)
   3-hydroxyhexadecanoyl-CoA + NAD+ -> 3-oxo-hexadecanoyl-CoA + NADH + H+  (mitochondrion)
   Genes: (G_307969 or G_300949) or G_307814

162. Beta-ketoacyl CoA thiolase (16:0)
   3-oxo-hexadecanoyl-CoA + CoA -> Acetyl-CoA + Tetradecanoyl-CoA (C14:0)  (mitochondrion)
   Genes: G_302239 or G_306012

163. Uroporphyrinogen-III synthase
   Hydroxymethylbilane -> Uroporphyrinogen III + H2O  (chloroplast)
   Genes: G_311680

164. uroporphyrinogen decarboxylase (uroporphyrinogen III)
   Uroporphyrinogen III + 4 H+ -> 4 CO2 + Coproporphyrinogen III  (chloroplast)
   Genes: G_309812 or G_302152

165. Biomass component: Triacylglycerides (TAGs)
   0.735761 Triacylglycerol (18:1(9Z)/16:0/16:0) + 0.381633 Triacylglycerol (22:6(4Z,7Z,10Z,13Z,16Z,19Z)/20:5(5Z,8Z,11Z,14Z,17Z)/22:6(4Z,7Z,10Z,13Z,16Z,19Z)) + 0.00773225 Triacylglycerol (16:1(9Z)/16:1(9Z)/16:1(9Z)) -> Biomass: Triacylglycerides  (cytoplasm)

166. enoyl-[acyl-carrier-protein] reductase (NADH) (n-C10:0)
   H+ + NADH + (2E)-decenoyl-[acyl-carrier protein] -> NAD+ + Decanoyl-[acyl-carrier protein]  (chloroplast)
   Genes: G_301328

167. 5-methyltetrahydrofolate:NADP+ oxidoreductase
   H+ + NADPH + 5,10-Methylenetetrahydrofolate -> NADP+ + 5-Methyltetrahydrofolate  (cytoplasm)
   Genes: G_310438 or G_301061

168. N6-(1,2-dicarboxyethyl)AMP AMP-lyase (fumarate-forming)
   N6-(1,2-Dicarboxyethyl)-AMP -> AMP + Fumarate  (cytoplasm)
   Genes: G_307484

169. Formyltetrahydrofolate deformylase
   H2O + 10-Formyltetrahydrofolate -> H+ + Formate + 5,6,7,8-Tetrahydrofolate  (cytoplasm)
   Genes: G_311775 or G_307960

170. (R)-2,3-Dihydroxy-3-methylpentanoate:NADP+ oxidoreductase (isomerizing)
   H+ + (R)-3-Hydroxy-3-methyl-2-oxopentanoate + NADPH -> (R)-2,3-Dihydroxy-3-methylpentanoate + NADP+  (chloroplast)
   Genes: G_303217 or G_304175

171. 2,3-dihydroxyisovalerate dehydratase
   (R)-2,3-Dihydroxy-3-methylpentanoate -> H2O + (S)-3-Methyl-2-oxopentanoic acid  (chloroplast)
   Genes: G_308092

172. L-Isoleucine:2-oxoglutarate aminotransferase
   (S)-3-Methyl-2-oxopentanoic acid + L-Glutamate <-> 2-Oxoglutarate + L-Isoleucine  (chloroplast)
   Genes: G_311621

173. Aspartate aminotransferase
   2-Oxoglutarate + L-Aspartate <-> Oxaloacetate + L-Glutamate  (chloroplast)
   Genes: (G_309690 or G_309454) or G_304116

174. Glutamine synthetase, chloroplast
   NH4+ + ATP + L-Glutamate -> L-Glutamine + H+ + ADP + Phosphate  (chloroplast)
   Genes: G_306624

175. Chorismate lyase
   L-Glutamine + Chorismate <-> Anthranilate + Pyruvate + H+ + L-Glutamate  (chloroplast)
   Genes: G_311045

176. L-Valine:2-oxoglutarate aminotransferase
   L-Valine + 2-Oxoglutarate <-> 3-Methyl-2-oxobutanoic acid + L-Glutamate  (chloroplast)
   Genes: G_311621

177. Glutamate-tRNA ligase
   tRNA(Glu) + ATP + L-Glutamate -> Diphosphate + L-Glutamyl-tRNA(Glu) + AMP  (chloroplast)

178. L-Leucine:2-oxoglutarate aminotransferase
   2-Oxoglutarate + L-Leucine <-> 4-Methyl-2-oxopentanoate + L-Glutamate  (chloroplast)
   Genes: G_311621

179. Pyruvate dehydrogenase E1 alpha
   Pyruvate + H+ + Thiamin diphosphate -> 2-(alpha-Hydroxyethyl)thiamine diphosphate + CO2  (chloroplast)
   Genes: G_301912

180. Pyruvate dehydrogenase E1 beta
   2-(alpha-Hydroxyethyl)thiamine diphosphate + Lipoamide -> Thiamin diphosphate + S-Acetyldihydrolipoamide  (chloroplast)
   Genes: G_301912

181. Pyruvate dehydrogenase E2 reaction
   Dihydrolipoamide + Acetyl-CoA <-> CoA + S-Acetyldihydrolipoamide  (chloroplast)
   Genes: G_303209

182. 2-acetolactate pyruvate-lyase (carboxylating)
   2 Pyruvate + H+ -> CO2 + (S)-2-Acetolactate  (chloroplast)
   Genes: G_306379

183. 2,3-Dihydroxy-3-methylbutanoate:NADP+ oxidoreductase (isomerizing)
   H+ + (S)-2-Acetolactate + NADPH -> (R)-2,3-Dihydroxy-3-methylbutanoate + NADP+  (chloroplast)
   Genes: G_303217 or G_304175

184. 2,3-dihydroxyisovalerate dehydratase
   (R)-2,3-Dihydroxy-3-methylbutanoate -> 3-Methyl-2-oxobutanoic acid + H2O  (chloroplast)
   Genes: G_308092

185. enoyl-[acyl-carrier-protein] reductase (NADH) (n-C18:0)
   (2E)-octadecenoyl-[acyl-carrier protein] + H+ + NADH -> Octadecanoyl-[acyl-carrier protein] (C18:0) + NAD+  (chloroplast)
   Genes: G_301328

186. very long-chain acyl-CoA synthetase (20:0)
   ATP + Eicosanoate (C20:0) + CoA -> AMP + Diphosphate + Eicosanoyl-CoA  (cytoplasm)
   Genes: G_310127 or G_301842